Regulated entity: CST complex
Type: complex
Organism: Homo sapiens
Identifier: SIGNOR-C627
Members: CTC1, TEN1, STN1

Curated causal relations that act on it:
CTC1 (CST complex subunit CTC1) is a component of CST complex (complex).
  Evidence (PMID 37590191; Homo sapiens): It was demonstrated that the mammalian CST (CTC1-STN1-TEN1) complex, which was originally identified as a single-stranded DNA-binding trimeric protein complex essential for telomere maintenance, is required for survival in response to hydroxyurea (HU), which induces DNA replication fork stalling.Collectively, our results suggest that the CST complex is required for maintaining genomic stability in response to oxidative DNA damage, possibly through RAD51-dependent DNA repair/protection mechanisms.

STN1 (CST complex subunit STN1) is a component of CST complex (complex).
  Evidence (PMID 37590191; Homo sapiens): It was demonstrated that the mammalian CST (CTC1-STN1-TEN1) complex, which was originally identified as a single-stranded DNA-binding trimeric protein complex essential for telomere maintenance, is required for survival in response to hydroxyurea (HU), which induces DNA replication fork stalling.Collectively, our results suggest that the CST complex is required for maintaining genomic stability in response to oxidative DNA damage, possibly through RAD51-dependent DNA repair/protection mechanisms.

TEN1 (CST complex subunit TEN1) is a component of CST complex (complex).
  Evidence (PMID 37590191; Homo sapiens): It was demonstrated that the mammalian CST (CTC1-STN1-TEN1) complex, which was originally identified as a single-stranded DNA-binding trimeric protein complex essential for telomere maintenance, is required for survival in response to hydroxyurea (HU), which induces DNA replication fork stalling.Collectively, our results suggest that the CST complex is required for maintaining genomic stability in response to oxidative DNA damage, possibly through RAD51-dependent DNA repair/protection mechanisms.